lpin1, lipin 1 (Danio rerio)
============================

Lipid-related gene in the LIPID MAPS Proteome Database (LMP012274). Gene ID 799099. UniProt Q14EB8.

Synonyms: zgc:194552; zgc:194558
GO function: phosphatidate phosphatase activity (IEA)
GO process: fatty acid catabolic process (IEA); regulation of transcription from RNA polymerase II promoter (IEA); triglyceride biosynthetic process (IEA)
Domains: HAD-like domain; LNS2, Lipin/Ned1/Smp2; LPIN1; Lipin, N-terminal